Parageobacillus thermoglucosidasius NCIMB 11955 genome-scale model (BioModels BIOMD0000001084): genome-scale metabolic model of Parageobacillus thermoglucosidasius

The model has 1175 reactions, 890 metabolites and 916 genes. Metabolites by compartment: cytosol 806, extracellular space 84.

Subsystems (reactions, genes):
- 00061 - Fatty acid biosynthesis: 169, 10
- 00230 - Purine metabolism: 85, 78
- 00000 - Exchange reactions: 84, 0
- 00240 - Pyrimidine metabolism: 71, 53
- Reactions with no subsystem: 70, 114
- 02000 - Passive transport: 70, 70
- 00640 - Propanoate metabolism: 59, 50
- 00280 - Valine, leucine and isoleucine degradation: 58, 43
- 00270 - Cysteine and methionine metabolism: 57, 53
- 00620 - Pyruvate metabolism: 52, 71
- 00860 - Porphyrin and chlorophyll metabolism: 49, 46
- 00010 - Glycolysis / Gluconeogenesis: 47, 87
- 00650 - Butanoate metabolism: 44, 60
- 00720 - Carbon fixation pathways in prokaryotes: 44, 42
- 00760 - Nicotinate and nicotinamide metabolism: 40, 20
- 00071 - Fatty acid degradation: 38, 31
- 00362 - Benzoate degradation: 36, 38
- 00520 - Amino sugar and nucleotide sugar metabolism: 35, 84
- 00260 - Glycine, serine and threonine metabolism: 34, 52
- 00630 - Glyoxylate and dicarboxylate metabolism: 33, 53
- 00310 - Lysine degradation: 31, 26
- 00410 - beta-Alanine metabolism: 31, 33
- 00030 - Pentose phosphate pathway: 31, 27
- 00062 - Fatty acid elongation: 31, 13
- 00380 - Tryptophan metabolism: 30, 26
- 00250 - Alanine, aspartate and glutamate metabolism: 28, 35
- 00051 - Fructose and mannose metabolism: 28, 24
- 00770 - Pantothenate and CoA biosynthesis: 27, 29
- 00052 - Galactose metabolism: 27, 22
- 00400 - Phenylalanine, tyrosine and tryptophan biosynthesis: 27, 27
- 00680 - Methane metabolism: 26, 28
- 00360 - Phenylalanine metabolism: 24, 32
- 00020 - Citrate cycle (TCA cycle): 24, 36
- 00500 - Starch and sucrose metabolism: 24, 57
- 02010 - ABC transporters: 24, 24
- 00730 - Thiamine metabolism: 23, 22
- 00330 - Arginine and proline metabolism: 23, 33
- 00780 - Biotin metabolism: 20, 10
- 00290 - Valine, leucine and isoleucine biosynthesis: 19, 16
- 00710 - Carbon fixation in photosynthetic organisms: 18, 15
- 00561 - Glycerolipid metabolism: 18, 22
- 00790 - Folate biosynthesis: 18, 11
- 00450 - Selenocompound metabolism: 18, 19
- 00670 - One carbon pool by folate: 17, 12
- 00220 - Arginine biosynthesis: 16, 23
- 00900 - Terpenoid backbone biosynthesis: 16, 16
- 00740 - Riboflavin metabolism: 15, 17
- 00040 - Pentose and glucuronate interconversions: 15, 20
- 00920 - Sulfur metabolism: 15, 13
- 00300 - Lysine biosynthesis: 14, 20
- 02060 - Phosphotransferase system (PTS): 14, 14
- 00480 - Glutathione metabolism: 13, 17
- 00627 - Aminobenzoate degradation: 13, 9
- 00550 - Peptidoglycan biosynthesis: 13, 16
- 00340 - Histidine metabolism: 13, 17
- 00564 - Glycerophospholipid metabolism: 13, 12
- 00622 - Xylene degradation: 12, 24
- 00623 - Toluene degradation: 11, 4
- 00350 - Tyrosine metabolism: 10, 20
- 00130 - Ubiquinone and other terpenoid-quinone biosynthesis: 9, 17
- 00053 - Ascorbate and aldarate metabolism: 7, 11
- 00910 - Nitrogen metabolism: 6, 12
- 00660 - C5-Branched dibasic acid metabolism: 6, 8
- 00401 - Novobiocin biosynthesis: 6, 7
- 00261 - Monobactam biosynthesis: 6, 8
- 00621 - Dioxin degradation: 5, 15
- 00430 - Taurine and hypotaurine metabolism: 5, 9
- 00471 - D-Glutamine and D-glutamate metabolism: 5, 6
- 00950 - Isoquinoline alkaloid biosynthesis: 5, 7
- 00960 - Tropane, piperidine and pyridine alkaloid biosynthesis: 5, 6
- 00460 - Cyanoamino acid metabolism: 5, 5
- 00072 - Synthesis and degradation of ketone bodies: 4, 6
- 00473 - D-Alanine metabolism: 4, 4
- 00332 - Carbapenem biosynthesis: 3, 3
- 00562 - Inositol phosphate metabolism: 3, 3
- 00966 - Glucosinolate biosynthesis: 3, 1
- 00750 - Vitamin B6 metabolism: 3, 4
- 00521 - Streptomycin biosynthesis: 2, 3
- 00405 - Phenazine biosynthesis: 2, 2
- 00791 - Atrazine degradation: 1, 3
- 00254 - Aflatoxin biosynthesis: 1, 3
- 00970 - Aminoacyl-tRNA biosynthesis: 1, 1
- Biomass reaction: 1, 1
- 00402 - Benzoxazinoid biosynthesis: 1, 1
- {c}: 1, 1

Biomass reaction biomass: 0.000199107 Pyridoxal phosphate + 0.000199107 Cobamide coenzyme + 152.28 Water + 0.000267857 Menaquinol + 0.104792 D-Fructose + 0.00572411 GDP-mannose + 0.00015 CoA + 0.347473 L-Leucine + 0.00535714 Putrescine + 0.0778214 L-Histidine + 0.0914576 GMP + 0.00107143 Pyrophosphate + 0.166536 L-Proline + 0.221942 L-Asparagine + 0.000199107 FAD + 0.376143 L-Valine + 0.268768 L-Threonine + 0.145116 L-Phenylalanine + 8.75375e-05 Succinyl-CoA + 0.0303599 Fe3+ + 0.000199107 Heme (hemeO_c) + 0.000199107 S-Adenosyl-L-methionine + 0.119274 AMP + 0.000357143 10-Formyltetrahydrofolate + 0.00593671 dCMP + 152.31 ATP + 0.000199107 Chorismate + 0.000199107 Riboflavin + 0.000249107 Acetyl-CoA + 0.322004 L-Glutamate + 0.00107143 Spermidine + 0.00774235 dAMP + 0.00957589 UDP-glucose + 0.00593671 dGMP + 0.00774235 dTMP + 0.272795 L-Isoleucine + 0.0144643 NAD+ + 0.000199107 Heme (pheme_c) + 0.407705 Glycine + 0.514187 L-Alanine + 0.0267393 NADH + 0.0025 Spermine + 0.317152 L-Lysine + 0.221942 L-Aspartate + 0.189496 UDP-D-galactose + 0.00267857 NADPH + 0.0914576 CMP + 0.000199107 FMN + 0.18308 L-Arginine + 0.322004 L-Glutamine + 0.181134 L-Serine + 0.00419643 NADP+ + 0.000199107 Thiamine diphosphate + 0.0831875 L-Methionine + 0.102625 L-Tryptophan + 0.103598 L-Tyrosine + 0.107866 L-Cysteine + 0.119274 UMP + 1.78571e-06 Biotin + 0.632321 Potassium + 0.0875 Magnesium + 0.0028125 Calcium + 0.0407366 UDP-L-arabinose + 0.182473 UDP-D-xylose + 6.23441e-05 Bacillithiol + 1.55893e-07 Bacillithiol Disulfide + 0.0277116 Phosphatidylglycerol + 0.02895 Phosphatidylethanolamine + 0.0295911 Cardiolipin + 0.000199107 Siroheme => 0.422282 UDP + 0.00572411 GDP + 152.28 H+ + 152.28 ADP + 152.268 Orthophosphate + 1-(5'-Phosphoribosyl)-5-formamido-4-imidazolecarboxamide